Pathway figure: Extracellular DNA in blood products and its potential effects on transfusion
Paper: Extracellular DNA in blood products and its potential effects on transfusion. Li Yang, et al. Biosci Rep. 2020 Mar 27;40(3):BSR20192770. PMC7098128, F2
Candidate Homo sapiens genes, from OCR of the figure and alias matching: TLR9, TBK1, IRF3, IL1B

Caption: Upon cell stress or cell damage, mtDNA escaped from mitochondria engages in the activation of multiple innate immune pathways, including mitDNA–TLR9–NFκB axis, mitDNA–NLRP3–caspase1 pathway and mitDNA–cGAS–cGAMP–STING signaling, thereby igniting inflammation. Abbreviations: IFN, interferon; IRF, interferon regulatory factor; MMP, matrix metalloproteinase; NF-κB, nuclear transcription factor kappa B; NLRP3, Nod-like receptor pyrin domain containing 3; TBK1, TANK-binding kinase 1; TLR9, Toll-like receptor 9; TNF, tumor necrosis factor.
